ethyl 4-nitrophenyl methylphosphonate
Homo sapiens, Comparative Toxicogenomics Database, MeSH C042896

Ethyl 4-nitrophenyl methylphosphonate results in decreased activity of protein:
- ACHE, BCHE (PMID 22247004)

Ethyl 4-nitrophenyl methylphosphonate results in increased phosphorylation of protein:
- ACHE, BCHE (PMID 22247004)

Interactions in context:
- Oximes analog promotes the reaction [PON1 protein results in increased hydrolysis of and results in decreased activity of ethyl 4-nitrophenyl methylphosphonate] (PMID 25304213)
